Reaction class: C1x-C1y:*-O1a:C1x+C1z-C1x+C1z; C1x-C5x:*-O5x:C1x+C2y-C1x+C2y
KEGG reaction class RC02081 (atom-type changes at the reaction centre, the different atoms and the matched atoms)

[Substrate-product pairs]
- 1'-Hydroxytorulene / Deinoxanthin

[Reactions]
- 1'-Hydroxytorulene <=> Deinoxanthin (R07862)
